BCL11B (BCL11 transcription factor B)
Homo sapiens, CollecTRI

Content: signed transcription factor to target gene interactions collected from curated and text-mined resources

Activated targets (4):
- EGFR (epidermal growth factor receptor): ExTRI, Pavlidis2021; PMID 23015591
- NOTCH1 (notch receptor 1): ExTRI, Pavlidis2021; PMID 23015591
- IL10 (interleukin 10): CytReg, ExTRI; PMID 21875956
- FOXP3 (forkhead box P3): ExTRI, IntAct, NTNU curated; PMID 21875956

Repressed targets (8):
- SNAI2 (snail family transcriptional repressor 2): Pavlidis2021; PMID 23015591
- TGFA (transforming growth factor alpha): Pavlidis2021; PMID 23015591
- CTNNB1 (catenin beta 1): ExTRI, NTNU curated; PMID 20384631
- TGFB1 (transforming growth factor beta 1): Pavlidis2021; PMID 23015591
- TGFB2 (transforming growth factor beta 2): Pavlidis2021; PMID 23015591
- CDKN1A (cyclin dependent kinase inhibitor 1A): ExTRI, NTNU curated; PMID 19581932
- KRT8 (keratin 8): Pavlidis2021; PMID 23015591
- SNAI1 (snail family transcriptional repressor 1): Pavlidis2021; PMID 23015591

Targets with no sign in the literature, counted as activated by default (13):
- BCL11B (BCL11 transcription factor B): ExTRI; PMID 23741008
- BTK (Bruton tyrosine kinase): ExTRI; PMID 20544728
- CDKN1C (cyclin dependent kinase inhibitor 1C): ExTRI, NTNU curated; PMID 16950772
- CHUK (component of inhibitor of nuclear factor kappa B kinase complex): ExTRI; PMID 18831712
- IL2 (interleukin 2): ExTRI, GEREDB; PMID 16809611, 18831712
- LGALS3 (galectin 3): ExTRI; PMID 8623933
- MAP3K8 (mitogen-activated protein kinase kinase kinase 8): ExTRI; PMID 18831712
- MDM2 (MDM2 proto-oncogene): ExTRI; PMID 22245141
- MYH7 (myosin heavy chain 7): ExTRI; PMID 23852730
- PRKACA (protein kinase cAMP-activated catalytic subunit alpha): ExTRI; PMID 23936147
- SIRT1 (sirtuin 1): ExTRI; PMID 12930829
- TAT (tyrosine aminotransferase): ExTRI; PMID 12692243
- TSLP (thymic stromal lymphopoietin): ExTRI, NTNU curated; PMID 23284675
